Transferred to 3.3.2.4
EC 4.2.1.37
Class: Lyases > Carbon-oxygen lyases > Hydro-lyases

Comment:
* Transferred entry: trans-epoxysuccinate hydratase. Now EC 3.3.2.4, trans-epoxysuccinate hydrolase

History:
* EC 4.2.1.37 created 1972, deleted 1992
